Zolertine hydrochloride (USAN)
KEGG drug D06380

Properties
  Formula: C13H18N6. HCl
  Exact mass: 294.1360
  Mol weight: 294.78

Efficacy
  Vasodilator, alpha-Adrenergic receptor antagonist

Targets
  ADRA1D
  ADRA1A

Pathways of the targets
  Neuroactive ligand-receptor interaction (hsa04080)
  Vascular smooth muscle contraction (hsa04270)

Classification
  Target-based classification of drugs > G Protein-coupled receptors > Rhodopsin family > Adrenaline > ADRA1A
  Target-based classification of drugs > G Protein-coupled receptors > Rhodopsin family > Adrenaline > ADRA1D

Cross-references
  CAS: 7241-94-3
  PubChem: 47208037
  LigandBox: D06380
  NIKKAJI: J244.742H
